# Mycinamicin III
KEGG compound C15681

Properties:
* Formula: C36H59NO11
* Exact mass: 681.4088
* Mol weight: 681.85
* Sequence: 0 Mtk  1 Mtd  2 Mad  3 Man  4 Mte  5 Mtk  6 Mtd  7 Man
* Type: PK
* Organism: Micromonospora griseorubida
* Gene: 0-2 mycAI [UP:Q83WF0]; 3 mycAII [UP:Q83WE9]; 4-5 mycAIII [UP:Q83WE8]; 6 mycAIV [UP:Q83WE7]; 7 mycAV [UP:Q83WE6]

Reactions:
* Mycinamicin VI + S-Adenosyl-L-methionine <=> Mycinamicin III + S-Adenosyl-L-homocysteine (R09822, EC 2.1.1.238)
* Mycinamicin III + S-Adenosyl-L-methionine <=> Mycinamicin IV + S-Adenosyl-L-homocysteine (R09823, EC 2.1.1.237)

Pathways:
* Biosynthesis of 12-, 14- and 16-membered macrolides (map00522)
* Metabolic pathways (map01100)
* Biosynthesis of secondary metabolites (map01110)

Modules:
* Mycinamicin biosynthesis, malonyl-CoA + methylmalonyl-CoA => protomycinolide IV => mycinamicin II (M00934)

Classification:
* Lipids > PK  Polyketides > PK04 Macrolides and lactone polyketides

Cross-references:
* CAS: 73684-70-5
* PubChem: 47205007
* KNApSAcK: C00018283
* PDB-CCD: ZM3[PDBj]
* NIKKAJI: J254.848H
